MNXR131298: carboxylesterase

Reaction: 3'-D-Phenylalanyl-floxuridine + H2O = D-phenylalanine + floxuridine
Not balanced or not checked.
EC numbers: 3.1.1.1 (carboxylesterase)

The same reaction in each source database:
- SABIO-RK 12408: H2O + 3'-D-Phenylalanyl-floxuridine = D-Phenylalanine + 5-Fluorodeoxyuridine
